IGHG4: pathway-derived functional interactions
Reactome functional interaction network. Organism: Homo sapiens.

IGHG4 acts on [catalysis, same complex, shared input] VAV1, VAV2, VAV3.
IGHG4 acts on [catalysis] C2, C4A, C4B, RAC1.
IGHG4 acts on and is acted on by [activation, catalysis, same complex, shared input] C1QA, C1QB, C1QC.
IGHG4 acts on and is acted on by [catalysis, same complex, shared input] CD247, CD3G, FCGR1A, FCGR2A, FCGR3A, IGHV, IGHV1-2, IGHV1-46, IGHV1-69, IGHV2-5, IGHV2-70, IGHV3-11, IGHV3-13, IGHV3-23, IGHV3-30, IGHV3-33, IGHV3-48, IGHV3-53, IGHV3-7, IGHV3-9, IGHV4-34, IGHV4-39, IGHV4-59, IGHV7-81, IGKC, IGKV1-12, IGKV1-16, IGKV1-17, IGKV1-33, IGKV1-39, IGKV1-5, IGKV1D-12, IGKV1D-16, IGKV2-29, IGKV2-30, IGKV2D-28, IGKV2D-30, IGKV2D-40, IGKV3-11, IGKV3-15, IGKV3-20, IGKV3D-20, IGKV4-1, IGKV5-2, IGLC1, IGLC2, IGLC3, IGLC6, IGLC7, IGLV, IGLV1-40, IGLV1-44, IGLV1-47, IGLV1-51, IGLV2-11, IGLV2-14, IGLV2-23, IGLV2-8, IGLV3-1, IGLV3-19, IGLV3-21, IGLV3-25, IGLV3-27, IGLV6-57, IGLV7-43, PLCG1, PLCG2, SYK, V1-11, V1-13, V1-16, V1-20, V1-3, V1-5, V1-7, V1-9, V2-11, V2-15, V2-17, V2-19, V2-8, V3-2, V3-3, V3-4, V4-1, V4-2, V4-6, V5-1, V5-4, V5-6.
IGHG4 acts on and is acted on by [catalysis, shared input] IGHG1, IGHG2, IGHG3.
IGHG4 is acted on by [activation] CRP.
IGHG4 is acted on by [catalysis] FGR, FYN, HCK, LYN, SRC, YES1.
IGHG4 is functionally linked, without direction, to [same complex, shared input] CRK, DOCK1, ELMO1, ELMO2, PIK3CA, PIK3CB, PIK3R1, PIK3R2, SERPING1.
IGHG4 is functionally linked, without direction, to [same complex] C1R, C1S.
IGHG4 is functionally linked, without direction, to [shared input] ACTR2, ACTR3, ARPC1A, ARPC1B, ARPC2, ARPC3, ARPC4, ARPC5, MYH2, MYO1C.